VPS37B: innate immunity interactions
Curated in InnateDB. Organism: Homo sapiens.

- AES interacts with VPS37B (physical association). two hybrid, PMID 25416956
- BYSL interacts with VPS37B (physical association). two hybrid, PMID 25416956